Cefalexin (cpd04245) in ModelSEED biochemistry

formula C16H17N3O4S, charge 0, mass 346.0; SMILES CC1=C(C(=O)[O-])N2C(=O)[C@@H](NC(=O)[C@H]([NH3+])c3ccccc3)[C@H]2SC1; InChIKey ZAIPMKNFIOOWCQ-UEKVPHQBSA-N

Synonyms: Carnosporin; Cefaleksin; Cefaseptin; Cephacillin; Cephalexin; Cephalexine; Cephalexinum; Keflet

KEGG C06895; MetaCyc CPD-9227

Formed in:
- H2O [inside] + ATP [inside] + Cefalexin [inside] => ADP [inside] + Phosphate [inside] + H+ [inside] + Cefalexin [outside] (rxn18859, EC 3.6.3.44)